Category: Cytoplasmic granule
Organism: Homo sapiens
Source: UniProt location, location

Members (63):
- ABCC5, ARG1, ATP8A1, ATXN2L, AZIN2, BLMH, CARHSP1, CEP20, CLC, CLUH, CMA1, CPEB1, CTSG, DDX1, DERA, DOC2B, DYNLT2, DYRK3, EPX, FAM171B, FLACC1, FLG, FLG2, GKN1, GRB7, GZMA, GZMK, GZMM, HNRNPA2B1, HNRNPU, HRNR, LARP1, LTF, MBNL1, MEX3B, MMP8, NUDT12, PADI4, PCM1, PDGFC, PGLYRP1, POP7, PQBP1, PRG3, PRTN3, PSEN1, PUM1, PUM2, RBM4, RC3H1
- RNASE2, RNASE6, RPTOR, SCNN1A, SMN1, SPAG5, SRGN, VTI1B, YBX1, ZC3H12A, ZFP36, ZFP36L1, ZFR